Causal activity model. Organism: Danio rerio.

1. activity of spi1b [PMID 27833150]
   is causally upstream of or within antibacterial innate immune response [PMID 27833150]

Gene products: spi1b

Model: Hematopoietic cell differentiation in response to bacterial infection enabled by spi1b Drer